A drug

## Properties
- Formula: C19H24N2OS. HCl
- Exact mass: 364.1376
- Mol weight: 364.93

## Efficacy
- Analgesic, Antipsychotic

## Targets
- DRD2

## Pathways of the targets
- Neuroactive ligand-receptor interaction (hsa04080)
- Dopaminergic synapse (hsa04728)

## Class
- Neuropsychiatric agent
- DG01478  Dopamine antagonist
- DG01474  Dopamine D2-receptor antagonist
- DG03200  Antipsychotic agent
- DG01905  Phenothiazine antipsychotics

This drug is Levomepromazine hydrochloride (JAN/USAN).
KEGG drug D01520
Also called: Nozinan (TN)

## Classification
- Anatomical Therapeutic Chemical (ATC) classification > N NERVOUS SYSTEM > N05 PSYCHOLEPTICS > N05A ANTIPSYCHOTICS > N05AA Phenothiazines with aliphatic side-chain > N05AA02 Levomepromazine
- Therapeutic category of drugs in Japan > 1  Agents affecting nervous system and sensory organs > 11  Agents affecting central nervous system > 117  Psychotropics > 1172  Phenothiazines
- Drug groups > Neuropsychiatric agent > DG01478  Dopamine antagonist > DG01474  Dopamine D2-receptor antagonist > DG00868  Levomepromazine
- Drug groups > Neuropsychiatric agent > DG03200  Antipsychotic agent > DG01905  Phenothiazine antipsychotics > DG00868  Levomepromazine
- Target-based classification of drugs > G Protein-coupled receptors > Rhodopsin family > Dopamine > DRD2

## Comment
- Phenothiazine derivative
- Therapeutic category: 1172
- ATC code: N05AA02
- Chemical structure group: DG00868
- Product (DG00868): D02248<JP>

## Cross-references
- CAS: 1236-99-3
- PubChem: 7848583
- ChEBI: 31773
- LigandBox: D01520
- J-GLOBAL: J349.699F
